2,6-di-tert-butyl-4-hydroperoxy-4-methyl-2,5-cyclohexadienone
Mus musculus, Comparative Toxicogenomics Database, MeSH C046508

2,6-di-tert-butyl-4-hydroperoxy-4-methyl-2,5-cyclohexadienone results in increased expression of mRNA:
- Dusp1, Fos (PMID 8758915)

Interactions in context:
- NRAS protein mutant form inhibits the reaction [2,6-di-tert-butyl-4-hydroperoxy-4-methyl-2,5-cyclohexadienone results in increased expression of DUSP1 mRNA] (PMID 8758915)
- NRAS protein mutant form inhibits the reaction [2,6-di-tert-butyl-4-hydroperoxy-4-methyl-2,5-cyclohexadienone results in increased expression of FOS mRNA] (PMID 8758915)
- 2,6-di-tert-butyl-4-hydroperoxy-4-methyl-2,5-cyclohexadienone results in increased phosphorylation of and results in increased activity of MAPK1 protein (PMID 8758915)
- Suramin inhibits the reaction [2,6-di-tert-butyl-4-hydroperoxy-4-methyl-2,5-cyclohexadienone results in increased phosphorylation of and results in increased activity of MAPK1 protein] (PMID 8758915)
